succinylsulfathiazole
Mus musculus, Comparative Toxicogenomics Database, MeSH C009342

Succinylsulfathiazole results in decreased phosphorylation of protein:
- Eif4ebp1, Mtor (PMID 33957263)

Succinylsulfathiazole results in increased expression of protein:
- Ddit4 (PMID 33957263)

Succinylsulfathiazole results in decreased expression of protein:
- Pdpk1 (PMID 33957263)

Interactions in context:
- [Folic Acid deficiency co-treated with succinylsulfathiazole] results in decreased expression of DDIT4 protein (PMID 33957263)
- Folic Acid deficiency inhibits the reaction [succinylsulfathiazole results in decreased expression of PDPK1 protein] (PMID 33957263)
